Reaction: acetoacetyl-CoA (MNXM1103802) + but-3-enoic acid (MNXM739745) = H(+) (MNXM1) + vinylacetyl-CoA (MNXM2159) + acetoacetate (MNXM729595)
Mass and charge balanced.

The same reaction in each source database:
- SABIO-RK: Acetoacetyl-CoA + Vinylacetate = Acetoacetate + Vinylacetyl-CoA

Names: butyrate--acetoacetate CoA-transferase
EC numbers: 2.8.3.9 (butyrate--acetoacetate CoA-transferase)
Source identifiers: SABIO-RK 11106
MetaNetX MNXR144331
